Pathway: oxidative phosphorylation
Organism: Azorhizobium caulinodans (strain ATCC 43989 / DSM 5975 / JCM 20966 / LMG 6465 / NBRC 14845 / NCIMB 13405 / ORS 571)

Class: Energy metabolism

Member: Cytochrome c oxidase subunit 1 homolog, gene fixN (AZC_4523), UniProt P98056, EC 7.1.1.9
  4 Fe(II)-[cytochrome c] + O2 + 8 H(+)(in) = 4 Fe(III)-[cytochrome c] + 2 H2O + 4 H(+)(out) [RHEA:11436]
  Cofactors: Cu(2+), heme b
  Location: Cell membrane; Multi-pass membrane protein
Member: Cbb3-type cytochrome c oxidase subunit FixP, gene fixP (AZC_4526), UniProt A8HZ17
  Cofactors: heme c
  Location: Cell inner membrane; Single-pass membrane protein
  Function: C-type cytochrome. Part of the cbb3-type cytochrome c oxidase complex. FixP subunit is required for transferring electrons from donor cytochrome c via its heme groups to FixO subunit. From there, electrons are shuttled to the catalytic binuclear center of FixN subunit where oxygen reduction takes place. The complex also functions as a proton pump (By similarity).
  Evidence for the pathway: by similarity
